EC 1.14.17.3: peptidylglycine monooxygenase (BRENDA) (part 6 of 6)
Reaction: peptidylglycine + ascorbate + O2 = peptidyl(2-hydroxyglycine) + dehydroascorbate + H2O

Protein in Sus scrofa: studied in [Bradbury 1987, Bradbury 1982, Sakata 1986, Kojima 1989, Langella 2010]
Reaction and mechanism in Sus scrofa: [peptide]-glycine + 2 ascorbate + O2 = [peptide]-(2S)-2-hydroxyglycine + 2 monodehydroascorbate + H2O (mechanism) [Bradbury 1987, Bradbury 1982]
Natural substrates and products in Sus scrofa: peptidylglycine + ascorbate + O2 -> peptidyl(2-hydroxyglycine) + dehydroascorbate + H2O [Bradbury 1987, Bradbury 1982, Sakata 1986, Kojima 1989]
Substrates and products in Sus scrofa: D-Tyr-Val-Gly + ascorbate + O2 -> D-Tyr-Val-2-hydroxyglycine + dehydroascorbate + H2O [Bradbury 1987, Bradbury 1982, Kojima 1989]; glyoxylic acid phenylhydrazone + ascorbate + O2 -> oxalate phenylhydrazide + dehydroascorbate + H2O (competitive substrate, inhibitory) [Bradbury 1987]; substrates are also physiologically relevant peptides related to alpha-melanotropine [Bradbury 1987, Bradbury 1982]; peptidylglycine + ascorbate + O2 -> peptidyl(2-hydroxyglycine) + dehydroascorbate + H2O (COOH-terminal glycine) [Bradbury 1987, Bradbury 1982, Sakata 1986, Kojima 1989]; N-dansyl-L-Tyr-L-Val-Gly + ascorbate + O2 <=> N-dansyl-L-Tyr-L-Val-2-hydroxyglycine + dehydroascorbate + H2O [Sakata 1986]; acetyl-L-Tyr-L-Phe-Gly + ascorbate + O2 <=> acetyl-L-Tyr-L-Phe-2-hydroxyglycine + dehydroascorbate + H2O [Kojima 1989]; N-DANSYL-D-Tyr-L-Val-Gly + ascorbate + O2 -> N-DANSYL-D-Tyr-L-Val-(2-hydroxyglycine) + dehydroascorbate + H2O [Langella 2010]; peptidylglycine + ascorbate + O2 -> peptidyl(2-hydroxyglycine) + dehydroascorbate + H2O [Langella 2010]
Cofactors in Sus scrofa: ascorbate (dependent on) [Bradbury 1987, Bradbury 1982, Sakata 1986, Kojima 1989]
Inhibitors (-) in Sus scrofa: D-Tyr-Val-Gly (at 2 mM 82% inhibition, at 0.1 mM 45% inhibition) [Bradbury 1987]; Glyoxylate 2-pyridylhydrazone [Bradbury 1987]; Glyoxylate 4-carboxyphenylhydrazone [Bradbury 1987]; Glyoxylate benzylhydrazone [Bradbury 1987]; glyoxylate phenylhydrazone (strongly) [Bradbury 1987]; Glyoxylate phenylsemicarbazone [Bradbury 1987]; Glyoxylate phenylthiosemicarbazone [Bradbury 1987]; Glyoxylate semicarbazone [Bradbury 1987]; glyoxylate thiosemicarbazone [Bradbury 1987]; glyoxylate-N-hexyl-4-carbamoylphenylhydrazone (strongly) [Bradbury 1987]; N-Carboxymethyl N'-phenylhydrazone (weak inhibition) [Bradbury 1987]; imidazole [Kojima 1989]; (2E)-4-oxo-4-phenylbut-2-enoic acid [Langella 2010]; (3E)-4-(4-methoxyphenyl)but-3-enoic acid [Langella 2010]; (3E)-4-(4-methylphenyl)but-3-enoic acid [Langella 2010]; (3E)-4-[3-(benzyloxy)-4-methoxyphenyl]but-3-enoic acid [Langella 2010]; (3E)-4-[4-(benzyloxy)phenyl]but-3-enoic acid [Langella 2010]; 4-Phenyl-3-butenoic acid [Langella 2010]; [(1R,2S)-2-phenylcyclopropyl]acetic acid [Langella 2010]
Ki in Sus scrofa: 0.015 mM for glyoxylate phenylhydrazone [Bradbury 1987]; 0.11 mM for glyoxylate thiosemicarbazone [Bradbury 1987]; 0.0039 mM for (3E)-4-[3-(benzyloxy)-4-methoxyphenyl]but-3-enoic acid (pH 6.5, 37°C) [Langella 2010]; 0.0057 mM for (3E)-4-(4-methylphenyl)but-3-enoic acid (pH 6.5, 37°C) [Langella 2010]; 0.015 mM for (3E)-4-(4-methoxyphenyl)but-3-enoic acid (pH 6.5, 37°C) [Langella 2010]; 0.019 mM for 4-Phenyl-3-butenoic acid (pH 6.5, 37°C) [Langella 2010]; 0.019 mM for (3E)-4-[4-(benzyloxy)phenyl]but-3-enoic acid (pH 6.5, 37°C) [Langella 2010]; 0.131 mM for [(1R,2S)-2-phenylcyclopropyl]acetic acid (pH 6.5, 37°C) [Langella 2010]; 0.44 mM for (2E)-4-oxo-4-phenylbut-2-enoic acid (pH 6.5, 37°C) [Langella 2010]
KM in Sus scrofa: 1.39 mM for acetyl-L-Tyr-L-Phe-Gly [Kojima 1989]
kcat in Sus scrofa: 0.983 s-1 for N-dansyl-L-Tyr-L-Val-Gly [Sakata 1986]
Specific activity in Sus scrofa: 0.0014 µmol/min/mg (pH 6.5, 37°C) [Langella 2010]
Localisation in Sus scrofa: secretory granule [Bradbury 1982]; membrane [Kojima 1989]
Source tissue in Sus scrofa: pituitary gland [Bradbury 1987, Bradbury 1982, Sakata 1986, Kojima 1989]; heart (atrium) [Kojima 1989]
Subunits in Sus scrofa: monomer (1 * 40000, SDS-PAGE) [Bradbury 1987]; monomer (1 * 92000, SDS-PAGE) [Kojima 1989]
Molecular weight in Sus scrofa: 40000 Da (gel fltration, SDS-PAGE) [Bradbury 1987]; 60000 Da (gel filtration) [Bradbury 1982]; 60000 Da (shows reversible aggregation with MW of 100000) [Bradbury 1982]; 92000 Da (gel filtration) [Kojima 1989]
pH optimum in Sus scrofa: 6.5-7.5 [Sakata 1986]; 7.5 [Kojima 1989]
Temperature optimum in Sus scrofa: 37 °C (assay at) [Bradbury 1987, Bradbury 1982]
Purification in Sus scrofa: membrane bound form [Langella 2010]
Names used in Sus scrofa: peptidylglycine alpha-hydroxylating monooxygenase (the bifunctional enzyme peptidylglycine alpha-amidating monooxygenase possesses two different catalytic domains: the peptidylglycine alpha-hydroxylating monooxygenase domain and the peptidyl alpha-hydroxyglycine alpha-amidating lyase domain) [Langella 2010]

Protein in Ovis aries: studied in [Gale 1988]
Natural substrates and products in Ovis aries: peptidylglycine + ascorbate + O2 -> peptidyl(2-hydroxyglycine) + dehydroascorbate + H2O [Gale 1988]
Substrates and products in Ovis aries: D-Tyr-Pro-Gly-Gly + ascorbate + O2 -> D-Tyr-Pro-Gly-2-hydroxyglycine + dehydroascorbate + H2O (synthetic peptide) [Gale 1988]; D-Tyr-Pro-Gly-Gly + ascorbate + O2 -> D-Tyr-Pro-Gly-2-hydroxyglycine + dehydroascorbate + H2O (optimal activity in sulfonic acid buffers) [Gale 1988]; D-Tyr-Val-Gly + ascorbate + O2 -> D-Tyr-Val-2-hydroxyglycine + dehydroascorbate + H2O [Gale 1988]; peptidylglycine + ascorbate + O2 -> peptidyl(2-hydroxyglycine) + dehydroascorbate + H2O (COOH-terminal glycine) [Gale 1988]
Cofactors in Ovis aries: ascorbate (dependent on) [Gale 1988]
Metals and ions in Ovis aries: Cu2+ (Cu2+ strongly stimulates activity) [Gale 1988]; Cu2+ (a copper protein) [Gale 1988]
Inhibitors (-) in Ovis aries: D-Tyr-Pro-Gly-Gly (inhibition of activity with D-Tyr-Val-Gly) [Gale 1988]; D-Tyr-Val-Gly (inhibition of activity with D-Tyr-Pro-Gly) [Gale 1988]; EDTA [Gale 1988]; NaN3 [Gale 1988]; p-hydroxymercuribenzoate (slightly) [Gale 1988]; phosphate [Gale 1988]
KM in Ovis aries: 0.033 mM for D-Tyr-Pro-Gly-Gly (assayed without ascorbate and catalase, brain enzyme) [Gale 1988]; 0.068 mM for D-Tyr-Pro-Gly-Gly (assayed without ascorbate and catalase, pituitary enzyme) [Gale 1988]; 0.075 mM for D-Tyr-Pro-Gly-Gly (assayed with ascorbate and 0.1mg/ml catalase, pituitary enzyme) [Gale 1988]; 0.289 mM for D-Tyr-Pro-Gly-Gly (assayed with ascorbate and 0.1 mg/ml catalase, brain enzyme) [Gale 1988]
Specific activity in Ovis aries: very low activity in crude subcellular preparations [Gale 1988]
Localisation in Ovis aries: secretory granule (synaptosomal and neurosecretory granules) [Gale 1988]
Source tissue in Ovis aries: hypothalamus [Gale 1988]; pituitary gland [Gale 1988]
pH optimum in Ovis aries: 7-8 (dependent on Cu2+-concentration) [Gale 1988]
Names used in Ovis aries: peptidylglycine alpha-amidating mono-oxygenase [Gale 1988]

Protein in Aplysia californica: marine mollusc; 2 forms: a soluble and a membrane-bound [Boudreault 1996]
Natural substrates and products in Aplysia californica: peptidylglycine + ascorbate + O2 -> peptidyl(2-hydroxyglycine) + dehydroascorbate + H2O [Boudreault 1996]
Substrates and products in Aplysia californica: D-Tyr-Val-Gly + ascorbate + O2 -> D-Tyr-Val-2-hydroxyglycine + dehydroascorbate + H2O (synthetic peptid) [Boudreault 1996]; peptidylglycine + ascorbate + O2 -> peptidyl(2-hydroxyglycine) + dehydroascorbate + H2O (requirement for O2) [Boudreault 1996]; peptidylglycine + ascorbate + O2 -> peptidyl(2-hydroxyglycine) + dehydroascorbate + H2O (COOH-terminal glycine) [Boudreault 1996]
Cofactors in Aplysia californica: ascorbate (dependent on) [Boudreault 1996]
Metals and ions in Aplysia californica: Cu2+ (2fold increase in activity) [Boudreault 1996]
Inhibitors (-) in Aplysia californica: Ni2+ [Boudreault 1996]; Zn2+ [Boudreault 1996]
Localisation in Aplysia californica: cytoplasm (soluble form) [Boudreault 1996]; membrane (particulate form, except for abdominal ganglia) [Boudreault 1996]
Source tissue in Aplysia californica: atrial gland [Boudreault 1996]; ganglion (abdominal and pleuropedal) [Boudreault 1996]; heart [Boudreault 1996]; tissue distribution, overview [Boudreault 1996]
Subunits in Aplysia californica: monomer (1 * 50000, membrane-bound form, SDS-PAGE) [Boudreault 1996]
Molecular weight in Aplysia californica: 50000 Da (1 * 50000, membrane-bound form, SDS-PAGE) [Boudreault 1996]; 60000 Da (gel filtration) [Boudreault 1996]
pH optimum in Aplysia californica: 6-7.5 [Boudreault 1996]
Temperature optimum in Aplysia californica: 37 °C (assay at) [Boudreault 1996]
Purification in Aplysia californica: membrane-bound form from atrial gland [Boudreault 1996]

Protein in Blattella germanica: studied in [Merkler 2008]
Substrates and products in Blattella germanica: N-Dan-Tyr-Val-Gly + ascorbate + O2 -> N-Dan-Tyr-Val-2-hydroxyglycine + dehydroascorbate + H2O (the product is unstable and dismutates to N-Dan-Tyr-Val-NH2 and glyoxylate (EC4.3.2.5)) [Merkler 2008]
Inhibitors (-) in Blattella germanica: S-(2-phenylthioacetyl)thioglycolic acid [Merkler 2008]; S-(3-phenylthiopropionyl)thioglycolic acid [Merkler 2008]; S-(4-methylthiobenzoyl)thioglycolic acid [Merkler 2008]; S-(phenylthiocarbamoyl)-3-mercaptopropionic acid [Merkler 2008]; S-(phenylthiocarbamoyl)thioglycolic acid [Merkler 2008]; S-(thiobenzoyl)thioglycolic acid [Merkler 2008]; S-phenylmercaptoacetic acid [Merkler 2008]
Specific activity in Blattella germanica: 0.01 µmol/min/mg (N-dansyl-Tyr-Val-Gly) [Merkler 2008]
pH optimum in Blattella germanica: 6 [Merkler 2008]
Temperature optimum in Blattella germanica: 37 °C [Merkler 2008]
Application in Blattella germanica: medicine (PHM is a potential target for the development of insecticides) [Merkler 2008]
Names used in Blattella germanica: PAM [Merkler 2008]; peptidylglycine alpha-hydroxylating monooxygenase [Merkler 2008]; PHM [Merkler 2008]

Protein in Drosophila melanogaster: Phm (O01404) [Simpson 2015]
Natural substrates and products in Drosophila melanogaster: C-terminally amidation of a range of peptides by the copper-dependent enzyme, peptidylglycine alpha-amidating monooxygenase, PAM. PAM-dependent amidation of POMC peptides in AtT20 cells [Simpson 2015]
Substrates and products in Drosophila melanogaster: chromogranin A + ascorbate + O2 -> ? + dehydroascorbate + H2O [Simpson 2015]
Cofactors in Drosophila melanogaster: ascorbate [Simpson 2015]
Metals and ions in Drosophila melanogaster: Cu2+ (dependent on) [Simpson 2015]
Inhibitors (-) in Drosophila melanogaster: peptide substrate amidation is strikingly sensitive to the exposure of cells to moderate hypoxia [Simpson 2015]
Function in Drosophila melanogaster: physiological function (peptidylglycine alpha-amidating monooxygenase (PAM) is solely responsible for catalysis of amidation, a biologically important posttranslational modification. Peptide substrate amidation is strikingly sensitive to the exposure of cells to moderate hypoxia, physiological effects of hypoxia may be PAM-dependent. PHM-dependent amidation of POMC peptides is sensitive to oxygen in AtT20 cells. Enzyme PHM is essential for development in Drosophila melanogaster. Peptidylglycine alpha-amidating monooxygenase (PAM) is solely responsible for catalysis of amidation, a biologically important posttranslational modification. Peptide substrate amidation is strikingly sensitive to the exposure of cells to moderate hypoxia, physiological effects of hypoxia may be PAM-dependent. Because PAM-dependent amidation is irreversible, bi-directional responses that rapidly upregulate and downregulate levels of amidation can only be observed on rapidly turned-over PAM substrates) [Simpson 2015]
Localisation in Drosophila melanogaster: secretory granule [Simpson 2015]
Source tissue in Drosophila melanogaster: neuroendocrine cell (neuroendocrine Tv cells of larval brains) [Simpson 2015]
Oxidation stability in Drosophila melanogaster: oxygen sensitivity of the peptidylglycine alpha-amidating monooxygenase (PAM) in neuroendocrine cells [Simpson 2015]
Application in Drosophila melanogaster: analysis (enzyme PAM-dependent amidation has the potential to signal oxygen levels in the same range as the hypoxia-inducible factor (HIF) system) [Simpson 2015]
Names used in Drosophila melanogaster: CG3832 [Simpson 2015]; PAM [Simpson 2015]; peptidylglycine alpha-amidating monooxygenase [Simpson 2015]; peptidylglycine alpha-hydroxylating monooxygenase [Simpson 2015]; PHM [Simpson 2015]

Protein in Dugesia japonica: phm (Q4W7B5) [Asada 2005]
Natural substrates and products in Dugesia japonica: enzyme is required for amidation of the C-terminus of neuropeptides [Asada 2005]
Substrates and products in Dugesia japonica: peptidylglycine + ascorbate + O2 -> peptidyl(2-hydroxyglycine) + dehydroascorbate + H2O (peptidylglycine alpha-hydroxylating monooxygenase PHM reaction; product: the carbinol is the substrate for the peptidylamidoglycolate lyase reaction, EC 4.3.2.5, forming glyoxylate and amidated peptide) [Asada 2005]
Cofactors in Dugesia japonica: ascorbate [Asada 2005]
Metals and ions in Dugesia japonica: copper (essentially required for activity, 2 atoms bound by 5 conserved His residues and 1 conserved Met residue) [Asada 2005]
Localisation in Dugesia japonica: localization around the nuclei [Asada 2005]
Source tissue in Dugesia japonica: brain (neuronal cell bodies, axon bundles) [Asada 2005]; eye (expression only in the photoreceptor cells adjacent to the eye cup) [Asada 2005]; tissue expression pattern, the enzyme colocalizes with cytochrome b561 along the central nervous system [Asada 2005]; neuron [Asada 2005]; ventral nerve cord [Asada 2005]
Cloning in Dugesia japonica: DNA and amino acid sequence determination and analysis, phylogenetic analysis [Asada 2005]
Names used in Dugesia japonica: peptidylglycine alpha-hydroxylating monooxygenase [Asada 2005]; PHM [Asada 2005]

Protein in Equus caballus: studied in [Tajima 1990]
Reaction and mechanism in Equus caballus: [peptide]-glycine + 2 ascorbate + O2 = [peptide]-(2S)-2-hydroxyglycine + 2 monodehydroascorbate + H2O (structure analysis) [Tajima 1990]
Natural substrates and products in Equus caballus: peptidylglycine + ascorbate + O2 -> peptidyl(2-hydroxyglycine) + dehydroascorbate + H2O [Tajima 1990]
Substrates and products in Equus caballus: at alkaline pH spontaneous conversion [Tajima 1990]; EC 1.14.17.3 is often called peptidylglycine alpha-amidating monooxygenase (PAM) and the alpha-amidated product is mentioned as the product of the reaction, but the alpha-amidation of glycine-extended peptides is a two-step process catalyzed by 2 enzymes: 1. EC 1.14.17.3: production of peptidyl(2-hydroxyglycine) by a copper, molecular oxygen and ascorbate-dependent peptidyl-glycine alpha-hydroxylating monooxygenase (PMH) and 2. conversion of the peptidyl-alpha-hydroxyglycine derivative into an alpha-amidated product at physiological pH by peptidyl-alpha-hydroxyglycine alpha-amidating lyase [Tajima 1990]; peptidylglycine + ascorbate + O2 -> peptidyl(2-hydroxyglycine) + dehydroascorbate + H2O (requirement for O2) [Tajima 1990]; peptidylglycine + ascorbate + O2 -> peptidyl(2-hydroxyglycine) + dehydroascorbate + H2O (COOH-terminal glycine) [Tajima 1990]; Phe-Gly-Phe-Gly + ascorbate + O2 -> Phe-Gly-Phe-2-hydroxyglycine + dehydroascorbate + H2O [Tajima 1990]
Cofactors in Equus caballus: ascorbate (dependent on) [Tajima 1990]
Metals and ions in Equus caballus: Cu2+ (Cu2+ is absolutely required for optimal activity) [Tajima 1990]
Source tissue in Equus caballus: serum [Tajima 1990]
Names used in Equus caballus: at alkaline pH spontaneous conversion [Tajima 1990]; EC 1.14.17.3 is often called peptidylglycine alpha-amidating monooxygenase (PAM) and the alpha-amidated product is mentioned as the product of the reaction, but the alpha-amidation of glycine-extended peptides is a two-step process catalyzed by 2 enzymes: 1. EC 1.14.17.3: production of peptidyl(2-hydroxyglycine) by a copper, molecular oxygen and ascorbate-dependent peptidyl-glycine alpha-hydroxylating monooxygenase (PHM), 2. conversion of the peptidyl-alpha-hydroxyglycine derivative into an alpha-amidated product at physiological pH by peptidyl-alpha-hydroxyglycine alpha-amidating lyase (PHL) [Tajima 1990]

Protein in Conus bullatus / Conus geographus: studied in [Ul-Hasan 2013]
Natural substrates and products in Conus bullatus / Conus geographus: peptidylglycine + ascorbate + O2 -> peptidyl(2-hydroxyglycine) + dehydroascorbate + H2O [Ul-Hasan 2013]
Substrates and products in Conus bullatus / Conus geographus: dansyl-YVG-COOH + ascorbate + O2 -> dansyl-YV-NH2 + dehydroascorbate + H2O [Ul-Hasan 2013]; PAM carries out two functions, peptidyl alpha-hydroxylating monooxygenase and peptidylamido-glycolate lyase activities [Ul-Hasan 2013]
Cofactors in Conus bullatus / Conus geographus: ascorbate [Ul-Hasan 2013]
Localisation in Conus bullatus / Conus geographus: secretory vesicle [Ul-Hasan 2013]; trans-Golgi network [Ul-Hasan 2013]
Source tissue in Conus bullatus / Conus geographus: venom duct [Ul-Hasan 2013]
Cloning in Conus bullatus / Conus geographus: expressed in Drosophila S2 cells [Ul-Hasan 2013]
Names used in Conus bullatus / Conus geographus: PAM [Ul-Hasan 2013]; peptidyl alpha-hydroxylating monooxygenase [Ul-Hasan 2013]; peptidylglycine alpha-amidating monooxygenase [Ul-Hasan 2013]; PHM [Ul-Hasan 2013]

Protein in Cricetulus griseus: studied in [Evans 2006]
Substrates and products in Cricetulus griseus: hippuric acid + ascorbate + O2 -> alpha-hydroxyhippuric acid + dehydroascorbate + H2O [Evans 2006]; hippuric acid + ferrocyanide + O2 -> alpha-hydroxyhippuric acid + ? + H2O [Evans 2006]
Inhibitors (-) in Cricetulus griseus: ferrocyanide (inhibiting above 0.6 mM) [Evans 2006]
KM in Cricetulus griseus: 0.03 mM for ferrocyanide (4 mM alpha-hydroxyhippuric acid, 0.21 mM O2, 100 mM MES pH 6.0, 30 mM KCl, 1 microM CuSO4) [Evans 2006]; 0.26 mM for ferrocyanide (40 mM alpha-hydroxyhippuric acid, 0.95 mM O2, 100 mM MES pH 6.0, 30 mM KCl, 1 microM CuSO4) [Evans 2006]; 0.292 mM for alpha-hydroxyhippuric acid (0.4 mM ferrocyanide, 100 mM MES pH 6.0, 30 mM KCl, 1 microM CuSO4) [Evans 2006]
kcat in Cricetulus griseus: 51 s-1 for alpha-hydroxyhippuric acid (0.4 mM ferrocyanide, 100 mM MES pH 6.0, 30 mM KCl, 1 microM CuSO4) [Evans 2006]
Source tissue in Cricetulus griseus: cell culture [Evans 2006]
Variants in Cricetulus griseus: H172A (coppper biniding similar to wild type, but showed a 1000fold decrease in turnover rate) [Evans 2006]
Names used in Cricetulus griseus: peptidylglycine alpha-hydroxylating monooxygenase [Evans 2006]; PHM [Evans 2006]

Protein in Acropora millepora: PAM-2 (J9QK52), PAM-1 (J9QL63) [Attenborough 2012]
Natural substrates and products in Acropora millepora: peptidylglycine + ascorbate + O2 -> peptidyl alpha-hydroxyglycine + semidehydroascorbate + H2O [Attenborough 2012]
Cofactors in Acropora millepora: ascorbate (dependent on) [Attenborough 2012]
Metals and ions in Acropora millepora: copper (required for activity) [Attenborough 2012]
Names used in Acropora millepora: PAM-1 [Attenborough 2012]; PAM-2 [Attenborough 2012]; peptidylglycine alpha-hydroxylating monooxygenase [Attenborough 2012]; PHM [Attenborough 2012]

References:
[Bradbury 1987] Bradbury, A.F.; Smyth, D.G. Enzyme-catalysed peptide amidation. Isolation of a stable intermediate formed by reaction of the amidating enzyme with an imino acid (1987), Eur. J. Biochem., 169, 579-584.
[Bradbury 1982] Bradbury, A.F.; Finnie, M.D.A.; Smyth, D.G. Mechanism of C-terminal amide formation by pituitary enzymes (1982), Nature, 298, 686-689.
[Gale 1988] Gale, J.S.; McIntosh, J.E.A.; McIntosh, R.P. Peptidyl-glycine alpha-amidating mono-oxygenase activity towards a gonadotropin-releasing-hormone C-terminal peptide substrate, in subcellular fractions of sheep brain and pituitary (1988), Biochem. J., 251, 251-259.
[Sakata 1986] Sakata, J.; Mizuno, J.; Matsuo, H. Tissue distribution and characterization of peptide C-terminal alpha-amidating activity in rat (1986), Biochem. Biophys. Res. Commun., 140, 230-236.
[Kojima 1989] Kojima, M.; Mizuno, K.; Kangawa, K.; Matsuo, H. Purification and characterization of a peptide C-terminal alpha-amidating enzyme from porcine atrium (1989), J. Biochem., 105, 440-443.
[Tajima 1990] Tajima, M.; Iida, T.; Yoshida, S.; Komatsu, K.; Namba, R.; Yanagi, M.; Noguchi, M.; Okamoto, H. The reaction product of peptidylglycine alpha-amidating enzyme is a hydroxyl derivative at alpha-carbon of the carboxyl-terminal glycine (1990), J. Biol. Chem., 265, 9602-9605.
[Boudreault 1996] Boudreault, A.; Castellucci, V.F.; Chretien, M.; Lazure, C. Identification, purification, and characterization of the molecular forms of Aplysia californica peptidylglycine alpha-amidating enzyme (1996), J. Neurochem., 66, 2596-2605.
[Asada 2005] Asada, A.; Orii, H.; Watanabe, K.; Tsubaki, M. Planarian peptidylglycine-hydroxylating monooxygenase, a neuropeptide processing enzyme, colocalizes with cytochrome b561 along the central nervous system (2005), FEBS J., 272, 942-955.
[Evans 2006] Evans, J.P.; Blackburn, N.J.; Klinman, J.P. The catalytic role of the copper ligand H172 of peptidylglycine alpha-hydroxylating monooxygenase: A kinetic study of the H172A mutant (2006), Biochemistry, 45, 15419-15429.
[Merkler 2008] Merkler, D.J.; Asser, A.S.; Baumgart, L.E.; Carballo, N.; Carpenter, S.E.; Chew, G.H.; Cosner, C.C.; Dusi, J.; Galloway, L.C.; Lowe, A.B.; Lowe, E.W.; King, L.; Kendig, R.D.; Kline, P.C.; Malka, R.; Merkler, K.A.; McIntyre, N.R.; Romero, M.; Wilcox, B.J.; Owen, T.C. Substituted hippurates and hippurate analogs as substrates and inhibitors of peptidylglycine alpha-hydroxylating monooxygenase (PHM) (2008), Bioorg. Med. Chem., 16, 10061-10074.
[Langella 2010] Langella, E.; Pierre, S.; Ghattas, W.; Giorgi, M.; Reglier, M.; Saviano, M.; Esposito, L.; Hardre, R. Probing the peptidylglycine alpha-hydroxylating monooxygenase active site with novel 4-phenyl-3-butenoic acid based inhibitors (2010), ChemMedChem, 5, 1568-1576.
[Attenborough 2012] Attenborough, R.M.; Hayward, D.C.; Kitahara, M.V.; Miller, D.J.; Ball, E.E. A neural enzyme in nonbilaterian animals and algae: preneural origins for peptidylglycine alpha-amidating monooxygenase (2012), Mol. Biol. Evol., 29, 3095-3109.
[Ul-Hasan 2013] Ul-Hasan, S.; Burgess, D.M.; Gajewiak, J.; Li, Q.; Hu, H.; Yandell, M.; Olivera, B.M.; Bandyopadhyay, P.K. Characterization of the peptidylglycine alpha-amidating monooxygenase (PAM) from the venom ducts of neogastropods, Conus bullatus and Conus geographus (2013), Toxicon, 74, 215-224.
[Simpson 2015] Simpson, P.D.; Eipper, B.A.; Katz, M.J.; Gandara, L.; Wappner, P.; Fischer, R.; Hodson, E.J.; Ratcliffe, P.J.; Masson, N. Striking oxygen sensitivity of the peptidylglycine alpha-amidating monooxygenase (PAM) in neuroendocrine cells (2015), J. Biol. Chem., 290, 24891-24901 .